Organism: Lactiplantibacillus plantarum (strain ATCC BAA-793 / NCIMB 8826 / WCFS1) (Lactobacillus plantarum)

Sub-pathway: 7,8-dihydroneopterin triphosphate from GTP
Step 1 of 1: GTP cyclohydrolase 1, gene folE (lp_3297), UniProt Q88ST4, EC 3.5.4.16
  GTP + H2O = 7,8-dihydroneopterin 3'-triphosphate + formate + H(+) [RHEA:17473]
  Evidence for the pathway: by sequence model

Pathway: 7,8-dihydroneopterin triphosphate biosynthesis (cofactor biosynthesis) in Lactiplantibacillus plantarum (strain ATCC BAA-793 / NCIMB 8826 / WCFS1) (Lactobacillus plantarum).
